[myosin light-chain] kinase
Rhea reaction RHEA:53900

Enzyme classification: EC 2.7.11.18, [myosin light-chain] kinase
Equation: L-threonyl-[myosin light chain] + ATP = O-phospho-L-threonyl-[myosin light chain] + ADP + H(+)
Left side:
- L-threonyl-[myosin light chain]: GENERIC:13686; reactive part L-threonine residue (CHEBI:30013)
- ATP [ATP(4−)]: CHEBI:30616; formula C10H12N5O13P3, charge -4; SMILES Nc1ncnc2c1ncn2[C@@H]1O[C@H](COP(=O)([O-])OP(=O)([O-])OP(=O)([O-])[O-])[C@@H](O)[C@H]1O
Right side:
- O-phospho-L-threonyl-[myosin light chain]: GENERIC:13687; reactive part O-phospho-L-threonine residue (CHEBI:61977)
- ADP [ADP(3−)]: CHEBI:456216; formula C10H12N5O10P2, charge -3; SMILES Nc1ncnc2c1ncn2[C@@H]1O[C@H](COP(=O)([O-])OP(=O)([O-])[O-])[C@@H](O)[C@H]1O
- H(+) [hydron]: CHEBI:15378; formula H, charge 1; SMILES [H+]
Reaction SMILES (left to right): *N[C@H](C(*)=O)[C@@H](C)O.NC1=NC=NC2=C1N=CN2[C@@H]1O[C@H](COP(=O)([O-])OP(=O)([O-])OP(=O)([O-])[O-])[C@@H](O)[C@H]1O>>*N[C@H](C(*)=O)[C@@H](C)OP(=O)([O-])[O-].NC1=NC=NC2=C1N=CN2[C@@H]1O[C@H](COP(=O)([O-])OP(=O)([O-])[O-])[C@@H](O)[C@H]1O.[H+]
Status: approved, chemically balanced.
Specific form of: L-threonyl-[protein] + ATP = O-phospho-L-threonyl-[protein] + ADP + H(+) (RHEA:46608)

Enzymes curated in Swiss-Prot (24 proteins, 11 organisms):
- Homo sapiens (Human): MYLK, Myosin light chain kinase, smooth muscle (Q15746; physiological direction left-to-right; experimental; PMID:11113114); MYLK3, Myosin light chain kinase 3 (Q32MK0; by similarity); MYLK2, Myosin light chain kinase 2, skeletal/cardiac muscle (Q9H1R3; curator inference; PMID:11733062)
- Mus musculus (Mouse): Mylk3, Myosin light chain kinase 3 (Q3UIZ8; curator inference; PMID:17885681, PMID:18202317); Mylk, Myosin light chain kinase, smooth muscle (Q6PDN3; experimental; PMID:11832329); Mylk2, Myosin light chain kinase 2, skeletal/cardiac muscle (Q8VCR8; curator inference; PMID:16299103)
- Bos taurus (Bovine): MYLK2, Myosin light chain kinase 2, skeletal/cardiac muscle (A4IFM7; by similarity); MYLK, Myosin light chain kinase, smooth muscle (Q28824; by similarity)
- Danio rerio (Zebrafish) (Brachydanio rerio): mylk3, Myosin light chain kinase 3 (A8C984; by similarity)
- Dictyostelium discoideum (Social amoeba): mlkA, Myosin light chain kinase A (P25323; physiological direction left-to-right; curator inference; PMID:16546177); DDB_G0292624, Probable myosin light chain kinase DDB_G0292624 (Q54CY9); DDB_G0284661, Probable myosin light chain kinase DDB_G0284661 (Q54PB4); DDB_G0282429, Probable myosin light chain kinase DDB_G0282429 (Q54SJ5); DDB_G0279831, Probable myosin light chain kinase DDB_G0279831 (Q54W86); DDB_G0275057, Probable myosin light chain kinase DDB_G0275057 (Q869W6); DDB_G0271550, Probable myosin light chain kinase DDB_G0271550 (Q86AD7)
- Gallus gallus (Chicken): Mylk, Myosin light chain kinase, smooth muscle (P11799; physiological direction left-to-right; by similarity)
- Oryctolagus cuniculus (Rabbit): MYLK2, Myosin light chain kinase 2, skeletal/cardiac muscle (P07313; curator inference; PMID:6893940); MYLK, Myosin light chain kinase, smooth muscle (P29294; by similarity)
- Ovis aries (Sheep): MYLK, Myosin light chain kinase, smooth muscle (O02827; by similarity)
- Pongo abelii (Sumatran orangutan) (Pongo pygmaeus abelii): MYLK3, Myosin light chain kinase 3 (Q5RDG7; by similarity)
- Rattus norvegicus (Rat): Mylk3, Myosin light chain kinase 3 (E9PT87; by similarity); Mylk2, Myosin light chain kinase 2, skeletal/cardiac muscle (P20689; physiological direction left-to-right; curator inference; PMID:2839493)
- Sus scrofa (Pig): MYLK, Myosin light chain kinase, smooth muscle (P79280; by similarity)

Literature: PMID:6894756, PMID:11832329, PMID:4853304, PMID:2988424, PMID:10098974, PMID:3881420, PMID:11113114, PMID:897230, PMID:9054394, PMID:12390014, PMID:10231558, PMID:156362, PMID:3839510
